Pathway figure: Apoptosis and genes involved in oral cancer - a comprehensive review
Paper: Apoptosis and genes involved in oral cancer - a comprehensive review. Ruby Dwivedi, et al. Oncol Rev. 2020 Jul 6;14(2):472. PMC7365992, F4
Automatic matches of the figure's words to Homo sapiens gene names (unchecked): DIABLO, CAD, LAP, AVEN, BAD

Caption: (a & b) Intrinsic pathway- Mitochondrial-initiated events having non-receptor mediated stimuli to produce intracellular signals act directly on targets within the cell causing changes in the inner mitochondrial membrane leading to opening of mitochondrial permeability transition (MPT) pore causing loss of mitochondrial trans-membrane potential along with release of proteins that causes oligo-nucleosomal DNA fragmentation followed by chromatin condensation.
